Urea degradation in Helicobacter pylori (strain P12)

Class: Nitrogen metabolism

Sub-pathway: CO(2) and NH(3) from urea (urease route)
Step 1 of 1: Urease subunit alpha, gene ureA (HPP12_0077), UniProt B6JPH6, EC 3.5.1.5
  urea + 2 H2O + H(+) = hydrogencarbonate + 2 NH4(+) [RHEA:20557]
  Location: Cytoplasm
  Evidence for the pathway: by sequence model
Step 1 of 1: Urease subunit beta, gene ureB (HPP12_0076), UniProt B6JPH5, EC 3.5.1.5
  urea + 2 H2O + H(+) = hydrogencarbonate + 2 NH4(+) [RHEA:20557]
  Cofactors: Ni cation
  Location: Cytoplasm
  Evidence for the pathway: by sequence model
